Curated chemical-gene interactions, Comparative Toxicogenomics Database
Organism: Mus musculus

Effects on cell and tissue processes:
- the compound results in decreased cell population proliferation, in T-Lymphocytes (PMID 1701765)
- the compound results in decreased leukocyte mediated cytotoxicity, in T-Lymphocytes (PMID 1701765)

Compound: prodigiosin 25C (MeSH C077331)
